Capromorelin tartrate (USAN)
KEGG drug D03373

[Properties]
* Formula: C28H35N5O4. C4H6O6
* Exact mass: 655.2853
* Mol weight: 655.69

[Efficacy]
* Growth hormone secretagogue receptor (GHSR) agonist

[Targets]
* GHSR

[Pathways of the targets]
* Neuroactive ligand-receptor interaction (hsa04080)

[Classification]
* Target-based classification of drugs > G Protein-coupled receptors > Rhodopsin family > Ghrelin > GHSR

[Comment]
* growth hormone release-stimulating peptide
* Treatment and prevention of frailty, treatment of congestive heart failure, treatment of catabolic illness

[Cross-references]
* CAS: 193273-69-7
* PubChem: 47205830
* LigandBox: D03373
